Four simplified signaling pathways
A Bayesian Approach to Pathway Analysis by Integrating Gene–Gene Functional Directions and Microarray Data. Yifang Zhao, et al. Stat Biosci. ;4(1):105-131. PMC3592971, Fig. 3

Text mining of the figure suggests these Homo sapiens genes: AMHR2, BMP8A, SMAD4, SMAD1, FZD1, TCF7, WNT5A, DVL2, GSK3B, CTNNB1, SMAD6, AXIN1, LRP6, APC, CSNK1A1, TGFB1, TGFBR1, SMAD2, MYC, DKK1, SP1, CDKN2B, MTOR, PRKACB, HTR5A, GNAS, ADCY8, MAPK9, TRAF2, TNFRSF1B, IRS1, ATP2A1, IKBKB, LEPR, STAT3, SOCS3, CALM3, JAK2, CAMK2G
